Organism: Homo sapiens
Category: Drug Action

Compounds and other labels in the diagram
Metoclopramide

Pathway: Metoclopramide Drug Metabolism Action Pathway (PW145319)